Eutopic and ectopic hormone receptor expression in primary bilateral macronodular adrenal hyperplasia (PBMAH)
Update on Medical Treatment of Cushing’s Syndrome. Brendan R. Dillon, et al. Drugs. 2025 Sep 15;85(10). PMC12484323, F2

Eutopic and ectopic hormone receptor expression in primary bilateral macronodular adrenal hyperplasia (PBMAH). While independent of pituitary adrenocorticotropic hormone (ACTH), cortisol secretion in PBMAH is governed by autocrine and paracrine signaling with the effect of activating the adenyl cyclase pathway via aberrantly expressed eutopic and ectopic G protein-coupled receptors (GPCRs). Ectopic ACTH production by the PBMAH cell activates its own or adjacent cell’s melanocortin type 2 receptor (MC2R). Increased mast cells produce serotonin (5-HT) which activates the serotonin type 4 receptor (HTR4) and type 7 receptor (HTR7). Arginine-vasopressin (AVP) stimulates the arginine-vasopressin (AVP) receptor type I (AVPR1). In some ARMC5 pathogenic variants, there may be overexpression of AVPR1 and β-adrenergic receptors (ADRB). In KDM1A pathogenic variants, glucose-dependent insulinotropic peptide receptor (GIPR) and more rarely luteinizing-chorionic gonadotropin hormone receptor (LHCGR) are over-expressed. Targeting these signaling pathways via GPCR antagonism or inhibition of ligand production can decrease cortisol secretion

Possible Homo sapiens genes, matched automatically to the figure's text: KDM1A, GIPR, GIP, LHCGR, ARMC5, HTR4, MC2R, AVP
